EC 3.5.2.6: beta-lactamase (BRENDA) (part 36 of 44)
Reaction: A beta-lactam + H2O = a substituted beta-amino acid

Variants (continued):
- P51L (thermal stability is greatly decreased, mutant enzyme loses activity against cefotaxime and exhibits a reduced catalytic efficiency with penicillins and aztreonam, no inhibition by beta-odopenicillanate); Providencia stuartii [Caporale 2004]
- R163S (random mutagenesis); Burkholderia thailandensis [Hwang 2014]
- R164C (random mutagenesis); Burkholderia thailandensis [Hwang 2014]
- R164H (random mutagenesis); Burkholderia thailandensis [Hwang 2014]
- R164L (random mutagenesis); Burkholderia thailandensis [Hwang 2014]
- R164N (activity unchanged or enhanced); Escherichia coli [Vakulenko 1999]
- R164S (activity unchanged or enhanced); Escherichia coli [Vakulenko 1999]
- R164S (side directed mutagenesis); Klebsiella aerogenes [Perilli 2008]
- R234K (site-directed replacement mutagenesis, about 4fold reduced catalytic efficiency compared to the wild-type enzyme); Pseudomonas aeruginosa [Lim 2001]
- R274N/R276N (sitting-drop vapour-diffusion technique, surface-modified Toho-1 variant does not form merohedrally twinned crystals. Crystals diffract to a significantly higher resolution (0.97 A) than the wild-type crystals (1.65 A)); Escherichia coli [Shimamura 2009]
- R276C (site-directed mutagenesis, the MICs of cefotaxime are clearly lower, clearly reduced catalytic efficiency towards cefotaxime. Investigation of the role of Arg276 in cefotaxime hydrolysis); Escherichia coli [Perez-Llarena 2008]
- R276G (site-directed mutagenesis, the MICs of cefotaxime are clearly lower, clearly reduced catalytic efficiency towards cefotaxime. Investigation of the role of Arg276 in cefotaxime hydrolysis); Escherichia coli [Perez-Llarena 2008]
- R276H (site-directed mutagenesis, investigation of the role of Arg276 in cefotaxime hydrolysis); Escherichia coli [Perez-Llarena 2008]
- R276N (site-directed mutagenesis, investigation of the role of Arg276 in cefotaxime hydrolysis); Escherichia coli [Perez-Llarena 2008]
- R276S (site-directed mutagenesis, the MICs of cefotaxime are clearly lower, clearly reduced catalytic efficiency towards cefotaxime. Investigation of the role of Arg276 in cefotaxime hydrolysis); Escherichia coli [Perez-Llarena 2008]
- R276W (site-directed mutagenesis, the MICs of cefotaxime are clearly lower, clearly reduced catalytic efficiency towards cefotaxime. Investigation of the role of Arg276 in cefotaxime hydrolysis); Escherichia coli [Perez-Llarena 2008]
- R61H/E64H/43H (circularly permuted enzyme, created by rational design. Mutant shows little regulation upon metal ion binding except for a weak activation with Zn2+); Escherichia coli [Mathieu 2010]
- S104P (mutant enzyme shows no beta-lactam hydrolytic activity); Burkholderia pseudomallei [Keith 2005]
- S130G (mutant resistant to tazobactam, sulbactam, clavulanic acid, and 2'-glutaroxy penem sulfone); Klebsiella pneumoniae [Helfand 2007]
- S130G (site-directed mutagenesis, resistant to inhibition by taxobactam in contrast to the wild-type enzyme); Klebsiella pneumoniae [Pagan-Rodriguez 2004]
- S164E (thermal stability is increased, mutant enzyme loses activity against ceftazidime); Providencia stuartii [Caporale 2004]
- S191A (site-directed mutagenesis, mutant shows highly declined resistance to antibiotics compared to wild-type NDM-7); Klebsiella pneumoniae [Kumar 2019]
- S213A (site-directed mutagenesis, the mutation does not signifcantly affect resistance of the cells against antibiotics); Klebsiella pneumoniae [Kumar 2019]
- S287N (the AmpC variants AmpC-A and AmpC-B2 harboring the S287N substitution are obtained by mutagenesis from cephalosporinases representative of the phylogenetic groups A and B2 of Escherichia coli. Their biochemical characterization reveals that the S287N replacement leads to an important increase in the catalytic efficiency toward extended-spectrum cephalosporins in the AmpC beta-lactamase of group A only); Escherichia coli [Mammeri 2009]
- spin-labeled ImiS (ImiS*); Aeromonas veronii bv. sobria [Sharma 2008]
- ST70TS (mutant bacteria show no beta-lactamase activity); Bacillus licheniformis [Wang 1990]
- T157A (site-directed mutant of CphA, generated and characterized); Aeromonas hydrophila [Bebrone 2008]
- T171P (random mutagenesis); Burkholderia thailandensis [Hwang 2014]
- T237A (the mutant enzyme exhibits elevated MICs for ampicillin, piperacillin, and the beta-lactambeta-lactamase inhibitor combinations. The T237A mutant enzyme demonstrates a lower kcat/Km for imipenem, cephalothin, and cefotaxime. The T237A mutant enzyme shows increased Kis for clavulanic acid, sulbactam, and tazobactam); plasmid pBC [Papp-Wallace 2010]
- T237S (the mutant enzyme maintains MICs equivalent to those of the wild type against all of the beta-lactams tested, including carbapenems. The mutant enzyme displays substrate kinetics similar to those of the wild-type KPC-2 enzyme. The T237S mutant enzyme displays Kis similar to wilde-type enzyme); plasmid pBC [Papp-Wallace 2010]
- V67A (site-directed mutant of CphA, generated and characterized); Aeromonas hydrophila [Bebrone 2008]
- V67D (site-directed mutant of CphA, generated and characterized); Aeromonas hydrophila [Bebrone 2008]
- V67I (site-directed mutant of CphA, generated and characterized); Aeromonas hydrophila [Bebrone 2008]
- V67LFKHV (site-directed mutant of CphA, generated and characterized); Aeromonas hydrophila [Bebrone 2008]
- V88L/M154L (naturally occuring genetic variation); Escherichia coli [Makena 2015]
- W154F (noncarboxylated enzymes which displays poor catalytic efficiencies and reduced stability when compared to the wild-type OXA-10); plasmid pGEM-T-easy [Baurin 2009]
- W154G (noncarboxylated enzymes which displays poor catalytic efficiencies and reduced stability when compared to the wild-type OXA-10); plasmid pGEM-T-easy [Baurin 2009]
- W154H (noncarboxylated enzymes which displays poor catalytic efficiencies and reduced stability when compared to the wild-type OXA-10); plasmid pGEM-T-easy [Baurin 2009]
- W229A (site-directed mutagenesis, the mutant has 98% reduced activity compared to wild-type); Escherichia coli [Avci 2016]
- W229F (site-directed mutagenesis, the mutant has 84% reduced activity compared to wild-type); Escherichia coli [Avci 2016]
- W229Y (site-directed mutagenesis, the mutant has 82% reduced activity compared to wild-type); Escherichia coli [Avci 2016]
- W290F (activity and spectroscopic properties of the mutant enzyme does not differ significantly from those of the wild type, indicating that the mutation has only a very limited effect on the structure of the protein. The stability of the folded protein is reduced, however, by 5-10 kJ mol-1 relative to that of the molten globule intermediate (H), but the values of the folding rate constants are unchanged, suggesting that Trp290 becomes organized in its native like environment only after the rate-limiting step, i.e., the C-terminal region of the enzyme folds very late); Escherichia coli [Lejeune 2008]
- Y194F (site-directed mutagenesis, the mutant shows 62% reduced activity compared to the wild-type enzyme); Mycolicibacterium smegmatis [Bansal 2017]
- Y218F (substitution may be responsible for the reduced catalytic efficiency against certain cephalosporins, including ceftazidime and cefepime); Pseudomonas aeruginosa [Samuelsen 2008b]

Subunits:
- His118 and His196 participate in the catalytic mechanism of the subclass B2 CphA metallo-beta-lactamase, for which an intact Asp120/Cys221/His263 site is essential; Aeromonas hydrophila [Bebrone 2008]
- VIM-2 secondary structure, structure comparison to other VIMs, overview; Pseudomonas aeruginosa [Garcia-Saez 2008]
- cation mediated formation of a homodimer, but NaCl leads to dissociation of the dimer, overview; Pseudomonas aeruginosa [Paetzel 2000]
- enzyme belongs to a subclass containing an enlarged OMEGA loop near the beta-lactam binding site, which projects into solvent and cannot interact directly with the substrate; Escherichia coli [Sun 2003]
- enzyme consists of an alpha/beta domain and a predominantly alpha-helical domain; Pseudomonas aeruginosa [Lim 2001]
- folding of alphabeta/betaalpha sandwich, consisting of a core of beta-sheet surrounded by alpha-helices; Pseudomonas aeruginosa [Garcia-Saez 2008]
- the enzyme shows a typical alphabeta/betaalpha metallo-beta-lactamase fold; Elizabethkingia meningoseptica [Garcia-Saez 2003]
- three-dimensional analysis using crystal structures PDB IDs 1FQG and 1BTL, modeling; Escherichia coli [Lee 2016]
- three-dimensional structure, overview; Klebsiella pneumoniae [Oguri 2014]
- x * 25000, SDS-PAGE; Pseudomonas aeruginosa [Girlich 2004]
- x * 26000, SDS-PAGE; Pseudomonas aeruginosa [Juan 2008]
- x * 28000, SDS-PAGE; Enterobacter cloacae, Escherichia coli [Gacar 2005, Perez-Llarena 2008]
- x * 28220, SDS-PAGE; Pseudomonas aeruginosa [Juan 2008]
- x * 28785, recombinant enzyme BlaC, mass spectrometry; Mycobacterium tuberculosis [Xu 2012]
- x * 28900, SDS-PAGE; Pseudomonas luteola [Doublet 2010]
- x * 29000, SDS-PAGE; Aliivibrio fischeri, Photobacterium phosphoreum, Yersinia enterocolitica [Weng 2004, Lin 2005, Sharma 2006]
- x * 29000, beta-lactamases CTX-M-25, SDS-PAGE; Escherichia coli [Munday 2004]
- x * 29000, beta-lactamases CTX-M-26, SDS-PAGE; Klebsiella pneumoniae [Munday 2004]
- x * 29700, SDS-PAGE; Pseudomonas aeruginosa [Aitha 2014]
- x * 30000, SDS-PAGE; [Haemophilus] ducreyi [Lawung 2001]
- x * 30000, about, recombinant wild-type and mutant enzymes, SDS-PAGE and MALDI-ToF MS analysis; Klebsiella pneumoniae [Kumar 2018]
- x * 30915, MALDI-TOF mass spectrometry; Janthinobacterium lividum [Docquier 2004]
- x * 31198, calculated from sequence; Photobacterium phosphoreum [Lin 2005]
- x * 34000, calculated; Sulfurisphaera tokodaii [Shimada 2010]
- x * 35500, SDS-PAGE; Acinetobacter baumannii [Brown 2005]
- x * 38000, CMY-1, SDS-PAGE; Klebsiella pneumoniae [Lee 2004]
- x * 38000, CMY-10, SDS-PAGE; Klebsiella pneumoniae [Lee 2004]
- x * 40000, SDS-PAGE; Acinetobacter pittii, Escherichia coli [Beceiro 2004, Wang 2008]
- x * 43000, about, recombinant His-tagged wild-type and mutant enzymes, SDS-PAGE; Mycolicibacterium smegmatis [Bansal 2017]
- dimer; plasmid pGEM-T-easy, Klebsiella pneumoniae [Baurin 2009, Docquier 2009]
- dimer (2 * 27550, sequence calculation); Pseudomonas aeruginosa [Paetzel 2000]
- heterodimer (1 * 20000, alpha-subunit, + 1 * 62000, beta-subunit, SDS-PAGE, recombinant enzyme); Acidovorax sp. MR-S7 [Kusada 2017]
- homodimer (2 * 31500, SDS-PAGE); Brachyspira pilosicoli [Meziane-Cherif 2008]
- monomer; Escherichia coli, Bacteria, Pectobacterium carotovorum [Vakulenko 1999, Kim 2009, Stoczko 2008]
- monomer (1 * 28200, SDS-PAGE); Escherichia coli [Sun 2003]
- monomer (1 * 35000, SDS-PAGE); Neisseria gonorrhoeae [de Castillo 2006]
- monomer (1* 25357); Bacteroides fragilis [Toney 1997]
- monomer (1* 26000, SDS-PAGE); Elizabethkingia meningoseptica [Rossolini 1998]
- monomer (1* 29000); Bacillus licheniformis [Ledent 1997]
- monomer (1* 30000); Proteus penneri, Escherichia coli [Grace 1986, Ben-Mahrez 1999]
- monomer (1* 35000); Escherichia coli [Ledent 1993]
- monomer (1* 38000); Citrobacter freundii [Tajima 1980]
- monomer (1* 4000); Pseudomonas aeruginosa [Murata 1981]
- monomer (1* 40000, SDS-PAGE); Morganella morganii [Fujii-Kuriyama 1977]
- monomer (two domains, beta-lactamase A); Streptomyces albus [Dideberg 1987]
- tetramer (4 * 28636, recombinant enzyme, mass spectrometry, 4 * 28639, sequence calculation); Pseudomonas otitidis [Borgianni 2015]
- tetramer (4* 28800, gel filtration); Stenotrophomonas maltophilia [Crowder 1998]
- tetramer (molecular modeling for enzyme structure analysis); Stenotrophomonas maltophilia [Denny 2002]
- tetramer (x-ray crystallography); Stenotrophomonas maltophilia [Nauton 2008]

Molecular weight:
- 115000 Da (beta-lactamase I , SDS-PAGE); Bacillus cereus [Davies 1974]
- 115000 Da (recombinant enzyme, gel filtration); Pseudomonas otitidis [Borgianni 2015]
- 12400 Da (gel filtration); Pseudomonas aeruginosa [Matthew 1978]
- 12500 Da (penicillinase II, gel filtration); Bacillus sp. (in: Bacteria) [Sunaga 1979]
- 20000 Da (gel filtration); Streptomyces sp. [Ogawara 1978]
- 22000 Da (beta-lactamase II, SDS-PAGE); Bacillus cereus [Davies 1974]
- 22000 Da (gel filtration); Citrobacter koseri [Philippon 1980]
- 22500 Da (beta-lactamase II, ultracentrifugation); Bacillus cereus [Thatcher 1975b]
- 23000 Da (disc electophoresis); Klebsiella aerogenes [Ross 1973]
- 24540 Da (calculated from amino acid sequence); Chryseobacterium indologenes [Perilli 2006]
- 24600 Da (enzyme 1, OXA1, gel filtration); Escherichia coli [Ledent 1993]
- 25000 Da (SDS-PAGE); Chryseobacterium indologenes [Perilli 2006]
- 25000 Da (x * 25000, SDS-PAGE); Pseudomonas aeruginosa [Girlich 2004]
- 25120 Da (H118A mutant, denatured, calculated mass); Aeromonas hydrophila [Bebrone 2008]
- 25120 Da (H196A mutant, denatured, calculated mass); Aeromonas hydrophila [Bebrone 2008]
- 25120 Da (H263A mutant, denatured, calculated mass); Aeromonas hydrophila [Bebrone 2008]
- 25120 Da (H263A mutant, denatured, measured mass); Aeromonas hydrophila [Bebrone 2008]
- 25130 Da (H118A mutant, denatured, measured mass); Aeromonas hydrophila [Bebrone 2008]
- 25130 Da (H196A mutant, denatured, measured mass); Aeromonas hydrophila [Bebrone 2008]
- 25150 Da (D120A mutant, denatured, calculated mass); Aeromonas hydrophila [Bebrone 2008]
- 25150 Da (D120A mutant, denatured, measured mass); Aeromonas hydrophila [Bebrone 2008]
- 25160 Da (N116H/R121H/K224Q mutant, denatured, calculated mass); Aeromonas hydrophila [Bebrone 2008]
- 25160 Da (N116H/R121H/K224Q mutant, denatured, measured mass); Aeromonas hydrophila [Bebrone 2008]
- 25160 Da (T157A mutant, denatured, calculated mass); Aeromonas hydrophila [Bebrone 2008]
- 25160 Da (T157A mutant, denatured, measured mass); Aeromonas hydrophila [Bebrone 2008]
- 25160 Da (V67A mutant, denatured, calculated mass); Aeromonas hydrophila [Bebrone 2008]
- 25160 Da (V67A mutant, denatured, measured mass); Aeromonas hydrophila [Bebrone 2008]
- 25180 Da (D120T mutant, denatured, calculated mass); Aeromonas hydrophila [Bebrone 2008]
- 25180 Da (D120T mutant, denatured, measured mass); Aeromonas hydrophila [Bebrone 2008]
- 25190 Da (H118A mutant, native, measured mass); Aeromonas hydrophila [Bebrone 2008]
- 25190 Da (H196A mutant, native, measured mass); Aeromonas hydrophila [Bebrone 2008]
- 25190 Da (K224Q mutant, denatured, calculated mass); Aeromonas hydrophila [Bebrone 2008]
- 25190 Da (K224Q mutant, denatured, measured mass); Aeromonas hydrophila [Bebrone 2008]
- 25190 Da (K226Q mutant, denatured, calculated mass); Aeromonas hydrophila [Bebrone 2008]
- 25190 Da (K226Q mutant, denatured, measured mass); Aeromonas hydrophila [Bebrone 2008]
- 25190 Da (wild-type, denatured, calculated mass); Aeromonas hydrophila [Bebrone 2008]
- 25190 Da (wild-type, denatured, measured mass); Aeromonas hydrophila [Bebrone 2008]
- 25200 Da (V67I mutant, denatured, calculated mass); Aeromonas hydrophila [Bebrone 2008]
- 25200 Da (V67I mutant, denatured, measured mass); Aeromonas hydrophila [Bebrone 2008]
- 25210 Da (D120A mutant, native, measured mass); Aeromonas hydrophila [Bebrone 2008]
- 25220 Da (H263A mutant, native, measured mass); Aeromonas hydrophila [Bebrone 2008]
- 25220 Da (N116H/R121H/K224Q mutant, native, measured mass); Aeromonas hydrophila [Bebrone 2008]
- 25220 Da (T157A mutant, native, measured mass); Aeromonas hydrophila [Bebrone 2008]
- 25220 Da (V67A mutant, native, measured mass); Aeromonas hydrophila [Bebrone 2008]
- 25240 Da (D120T mutant, native, measured mass); Aeromonas hydrophila [Bebrone 2008]
- 25250 Da (K224Q mutant, native, measured mass); Aeromonas hydrophila [Bebrone 2008]
- 25250 Da (K226Q mutant, native, measured mass); Aeromonas hydrophila [Bebrone 2008]
- 25250 Da (wild-type, native, measured mass); Aeromonas hydrophila [Bebrone 2008]
- 25270 Da (V67I mutant, native, measured mass); Aeromonas hydrophila [Bebrone 2008]
- 25360 Da (mass spectrometry); Bacteroides fragilis [Toney 1997]
- 25810 Da (V67LFKHV mutant, denatured, measured mass); Aeromonas hydrophila [Bebrone 2008]
- 25880 Da (V67LFKHV mutant, native, measured mass, 1 Zn2+-ion); Aeromonas hydrophila [Bebrone 2008]
- 25900 Da (V67LFKHV mutant, denatured, calculated mass); Aeromonas hydrophila [Bebrone 2008]
- 25940 Da (V67LFKHV mutant, native, measured mass, 2 Zn2+-ions); Aeromonas hydrophila [Bebrone 2008]
- 26000 Da; Bacteroides fragilis [Wang 1998]
- 26000 Da (SDS-PAGE); Elizabethkingia meningoseptica, Pseudomonas aeruginosa [Rossolini 1998, Juan 2008]
- 26000 Da (disc electophoresis); Escherichia coli [Ogawara 1972]
- 27000 Da (SDS-PAGE); Achromobacter xylosoxidans [Doi 2008]
- 27550 Da (2 * 27550, sequence calculation); Pseudomonas aeruginosa [Paetzel 2000]
- 27970 Da (mass spectrum analysis); Escherichia coli [Ishii 2007]
- 28000 Da; Moraxella catarrhalis, Moraxella nonliquefaciens [Eliasson 1992]
- 28000 Da (SDS-PAGE); Aeromonas sobria, Escherichia coli [Walsh 1996, Perez-Llarena 2008]
- 28000 Da (x * 28000, SDS-PAGE); Enterobacter cloacae [Gacar 2005]
- 28000-31000 Da (SDS-PAGE); Bacillus cereus [Bhopale 1993]
- 28100 Da (SDS-PAGE); Serratia fonticola [Peduzzi 1997]
- 28100 Da (isoenzyme II); Serratia fonticola [Peduzzi 1997]
- 28120 Da (theoretical molecular weight); Kluyvera ascorbata [Rodriguez 2007]
- 28200 Da (1 * 28200, SDS-PAGE); Escherichia coli [Sun 2003]
- 28200 Da (SDS-PAGE); Kluyvera ascorbata [Rodriguez 2007]
- 28220 Da (SDS-PAGE); Pseudomonas aeruginosa [Juan 2008]

References:
[Dideberg 1987] Dideberg, O.; Charlier, P.; Wery, J.P.; Dehottay, P.; Dusart, J.; Erpicum, T.; Frere, J.M.; Ghuysen, J.M. The crystal structure of the beta-lactamase of Streptomyces albus G at 0.3 nm resolution (1987), Biochem. J., 245, 911-913.
[Grace 1986] Grace, M.E.; Gregory, F.M.; Hung, P.P.; Fu, K.P. Purification and properties of a beta-lactamase from Proteus penneri (1986), J. Antibiot., 7, 938-942.
[Murata 1981] Murata, T.; Minami, S.; Yasuda, K.; Iyobe, S.; Inoue, M.; Mitsuhashi, S. Purification and properties of cephalosporinase from Pseudomonas aeruginosa (1981), J. Antibiot., 9, 1164-1170.
[Tajima 1980] Tajima, M.; Takenouchi, Y.; Sugawara, S.; Inoue, M.; Mitsuhashi, S. Purification and properties of chromosomally mediated beta-lactamase from Citrobacter freundii GN7391 (1980), J. Gen. Microbiol., 121, 449-456.
[Philippon 1980] Philippon, A.; Paul, G.; Barthelemy, M.; Labia, R.; Nevot, P. Properties of the beta-lactamase (penicillase) produced by Levinea malonatica (1980), FEMS Microbiol. Lett., 8, 191-194.
[Sunaga 1979] Sunaga, T.; Akiba, T.; Horikoshi, K. Separation and properties of penicillinase of an alkalophilic Bacillus (1979), Agric. Biol. Chem., 43, 477-480.
[Matthew 1978] Matthew, M. Properies of the beta-lactamase specified by the Pseudomonas plasmid R151 (1978), FEMS Microbiol. Lett., 4, 241-244.
[Ogawara 1978] Ogawara, H.; Minagawa, T.; Nishizaki, H. Property of the beta-lactamase from Streptomyces E750-3 (1978), J. Antibiot., 9, 923-925.
[Fujii-Kuriyama 1977] Fujii-Kuriyama, Y.; Yamamoto, M.; Sugawara, S. Purification and properties of beta-lactamase from Proteus morganii (1977), J. Bacteriol., 131, 726-734.
[Thatcher 1975b] Thatcher, D.R. beta-Lactamase (Bacillus cereus) (1975), Methods Enzymol., 43, 640-652.
[Davies 1974] Davies, R.B.; Abrahym, E.P. Separation, purification and properties of beta-lactamase I and beta-lactamase II from Bacillus cereus 569/H/9 (1974), Biochem. J., 143, 115-127.
[Ross 1973] Ross, G.W.; Boulton, M.G. Purification of beta-lactamases on QAE-sephadex (1973), Biochim. Biophys. Acta, 309, 430-439.
[Ogawara 1972] Ogawara, H.; Maeda, K.; Umezawa, H. A beta-lactamase of Escherichia coli (1972), Biochim. Biophys. Acta, 289, 203-211.
[Ben-Mahrez 1999] Ben-Mahrez, K.; Limam, F.; Bellaaj, A.; Rejiba, S.; Ben-Hamouda, T.; Alfeddy, N.; Belhadj, C.; Belhadj, O. Purification and biochemical properties of beta-lactamase from Escherichia coli (1999), J. Toxicol. Toxin Rev., 18, 221-228.
[Vakulenko 1999] Vakulenko, S.B.; Taibi-Tronche, P.; Toth, M.; Massova, I.; Lerner, S.A.; Mobashery, S. Effects on substrate profile by mutational substitutions at position 164 and 179 of the class A TEMpUC19beta-lactamase from Escherichia coli (1999), J. Biol. Chem., 274, 23052-23060.
[Rossolini 1998] Rossolini, G.M.; Franceschini, N.; Riccio, M.L.; Mercuri, P.S.; Perilli, M.; Galleni, M.; Frere, J.M.; Amicosante,G. Characterisation and sequence of the Chryseobacterium (flavobacterium) meningosepticum carbapenemase: a new molecular class B beta-lactamase showing a broad substrate profile (1998), Biochem. J., 332, 145-152.
[Crowder 1998] Crowder, M.W.; Walsh, T.R.; Banovic, L.; Pettit, M.; Spencer, J. Overexpression, purification, and characterization of the cloned metallo-beta-lactamase L1 from Stenotrophomonas maltophilia (1998), Antimicrob. Agents Chemother., 42, 921-926.
[Wang 1998] Wang, Z.; Benkovic, S. Purification, characterization, and kinetic studies of a soluble Bacteroides fragilis metallo-beta-lactamase that provides multiple antibiotic resistance (1998), J. Biol. Chem., 273, 22402-22408.
[Ledent 1997] Ledent, P.; Duez, C.; Vanhove, M.; Lejeune, A.; Fonze, E.; Charlier, P.; Rhazi-Filali, F.; Thamm, I.; Guillaume, G.; Samyn, B.; Devreese, B.; Van Beeumen, J.; Lamotte-Brasseur, J.; Frere, J.M. Unexpected influence of a C-terminal His-tag on the processing of an enzyme and on the kinetic and folding parameters (1997), FEBS Lett., 413, 194-196.
[Peduzzi 1997] Peduzzi, J.; Farzaneh, S.; Reynaud, A.; Barthelemy, M.; Labia, R. Characterization and amino acid sequence analysis of a new oxyimino cephalosporin-hydrolysing class A beta-lactamase from Serratia fonticolc CUV (1997), Biochim. Biophys. Acta, 1341, 58-70.
[Toney 1997] Toney, J.H.; Wu, J.K.; Overbye, K.M.; Thompson, C.M.; Pompliano, D.L. High-yield expression, purification, and characterization of active, soluble Bacteroides fragilis metallo-beta-lactamase, CcrA (1997), Protein Expr. Purif., 9, 355-362.
[Walsh 1996] Walsh, T.R.; Gamblin, S.; Emery, D.; McGowan, A.P.; Bennett, P.M. Enzyme kinetics and biochemical analysis of ImiS, the metallo-beta-lactamase from Aeromonas sobria 163a (1996), J. Antimicrob. Chemother., 37, 423-431.
[Bhopale 1993] Bhopale, G.M.; Naik, S.R. Penicillinase as a potenitial enzyme marker for enzyme linked immunosorbent assay and its application in immunodiagnostics (1993), Hindustan Antibiot. Bull., 35, 157-172.
[Ledent 1993] Ledent, P.; Raquet, X.; Joris, B.; Van Beeumen, J.; Frere, J.M. A comparative study of beta-lactamases (1993), Biochem. J., 292, 439-443.
[Eliasson 1992] Eliasson, I.; Kamme, C.; Vang, M.; Waley, S.G. Characterization of cell-bound papain-soluble beta-lactamases in BRO-1 and BRO-2 producing strains of Moraxella (Branhamella) catarrhalis and Moraxella nonliquefaciens (1992), Eur. J. Clin. Microbiol. Infect. Dis., 11, 313-321.
[Wang 1990] Wang, H.Y.; Zhang, M.; Imanaka, T. Screening and separation of beta-lactam antibiotics using protein-engineered enzymes (1990), Ann. N. Y. Acad. Sci., 613, 376-384.
[Lim 2001] Lim, D.; Sanschagrin, F.; Passmore, L.; De Castro, L.; Levesque, R.C.; Strynadka, N.C. Insights into the molecular basis for the carbenicillinase activity of PSE-4 beta-lactamase from crystallographic and kinetic studies (2001), Biochemistry, 40, 395-402.
[Denny 2002] Denny, B.J.; Lambert, P.A.; West, P.W.J. The flavonoid galangin inhibits the L1 metallo-beta-lactamase from Stenotrophomonas maltophilia (2002), FEMS Microbiol. Lett., 208, 21-24.
[Garcia-Saez 2003] Garcia-Saez, I.; Hopkins, J.; Papamicael, C.; Franceschini, N.; Amicosante, G.; Rossolini, G.M.; Galleni, M.; Frere, J.M.; Dideberg, O. The 1.5-A structure of Chryseobacterium meningosepticum zinc beta-lactamase in complex with the inhibitor, D-captopril (2003), J. Biol. Chem., 278, 23868-23873.
[Pagan-Rodriguez 2004] Pagan-Rodriguez, D.; Zhou, X.; Simmons, R.; Bethel, C.R.; Hujer, A.M.; Helfand, M.S.; Jin, Z.; Guo, B.; Anderson, V.E.; Ng, L.M.; Bonomo, R.A. Tazobactam inactivation of SHV-1 and the inhibitor-resistant Ser130 -->Gly SHV-1 beta-lactamase: insights into the mechanism of inhibition (2004), J. Biol. Chem., 279, 19494-19501.
[Paetzel 2000] Paetzel, M.; Danel, F.; de Castro, L.; Mosimann, S.C.; Page, M.G.; Strynadka, N.C. Crystal structure of the class D beta-lactamase OXA-10 (2000), Nat. Struct. Biol., 7, 918-925.
[Lawung 2001] Lawung, R.; Prachayasittikul, V.; Bulow, L. Purification and characterization of a beta-lactamase from Haemophilus ducreyi in Escherichia coli (2001), Protein Expr. Purif., 23, 151-158.
[Sun 2003] Sun, T.; Nukaga, M.; Mayama, K.; Braswell, E.H.; Knox, J.R. Comparison of beta-lactamases of classes A and D: 1.5-A crystallographic structure of the class D OXA-1 oxacillinase (2003), Protein Sci., 12, 82-91.
[Lee 2004] Lee, S.J.; Kim, J.Y.; Jung, H.I.; Suh, P.G.; Lee, H.S.; Lee, S.H.; Cha, S.S. Crystallization and preliminary X-ray crystallographic analyses of CMY-1 and CMY-10, plasmidic class C beta-lactamases with extended substrate spectrum (2004), Acta Crystallogr. Sect. D, 60, 382-384.
[Beceiro 2004] Beceiro, A.; Dominguez, L.; Ribera, A.; Vila, J.; Molina, F.; Villanueva, R.; Eiros, J.M.; Bou, G. Molecular characterization of the gene encoding a new AmpC beta-lactamase in a clinical strain of acinetobacter genomic species 3 (2004), Antimicrob. Agents Chemother., 48, 1374-1378.
[Girlich 2004] Girlich, D.; Naas, T.; Nordmann, P. Biochemical characterization of the naturally occurring oxacillinase OXA-50 of Pseudomonas aeruginosa (2004), Antimicrob. Agents Chemother., 48, 2043-2048.
[Caporale 2004] Caporale, B.; Franceschini, N.; Perilli, M.; Segatore, B.; Rossolini, G.M.; Amicosante, G. Biochemical characterization of laboratory mutants of extended-spectrum beta-lactamase TEM-60 (2004), Antimicrob. Agents Chemother., 48, 3579-3582.
[Docquier 2004] Docquier, J.D.; Lopizzo, T.; Liberatori, S.; Prenna, M.; Thaller, M.C.; Frere, J.M.; Rossolini, G.M. Biochemical characterization of the THIN-B metallo-beta-lactamase of Janthinobacterium lividum (2004), Antimicrob. Agents Chemother., 48, 4778-4783.
[Munday 2004] Munday, C.J.; Boyd, D.A.; Brenwald, N.; Miller, M.; Andrews, J.M.; Wise, R.; Mulvey, M.R.; Hawkey, P.M. Molecular and kinetic comparison of the novel extended-spectrum beta-lactamases CTX-M-25 and CTX-M-26 (2004), Antimicrob. Agents Chemother., 48, 4829-4834.
[Keith 2005] Keith, K.E.; Oyston, P.C.; Crossett, B.; Fairweather, N.F.; Titball, R.W.; Walsh, T.R.; Brown, K.A. Functional characterization of OXA-57, a class D beta-lactamase from Burkholderia pseudomallei (2005), Antimicrob. Agents Chemother., 49, 1639-1641.
[Gacar 2005] Gacar, G.G.; Midilli, K.; Kolayli, F.; Ergen, K.; Gundes, S.; Hosoglu, S.; Karadenizli, A.; Vahaboglu, H. Genetic and enzymatic properties of metallo-beta-lactamase VIM-5 from a clinical isolate of Enterobacter cloacae (2005), Antimicrob. Agents Chemother., 49, 4400-4403.
[Weng 2004] Weng, S.F.; Chao, Y.F.; Lin, J.W. Identification and characteristic analysis of the ampC gene encoding beta-lactamase from Vibrio fischeri (2004), Biochem. Biophys. Res. Commun., 314, 838-843.
[Lin 2005] Lin, J.W.; Weng, S.F.; Chao, Y.F.; Chung, Y.T. Characteristic analysis of the ampC gene encoding beta-lactamase from Photobacterium phosphoreum (2005), Biochem. Biophys. Res. Commun., 326, 539-547.
[Brown 2005] Brown, S.; Young, H.K.; Amyes, S.G. Characterisation of OXA-51, a novel class D carbapenemase found in genetically unrelated clinical strains of Acinetobacter baumannii from Argentina (2005), Clin. Microbiol. Infect., 11, 15-23.
[Sharma 2006] Sharma, S.; Mittal, S.; Mallik, S.; Virdi, J.S. Molecular characterization of beta-lactamase genes blaA and blaB of Yersinia enterocolitica biovar 1A (2006), FEMS Microbiol. Lett., 257, 319-327.
[Perilli 2006] Perilli, M.; Caporale, B.; Celenza, G.; Pellegrini, C.; Docquier, J.D.; Mezzatesta, M.; Rossolini, G.M.; Stefani, S.; Amicosante, G. Identification and characterization of a new metallo-beta-lactamase, IND-5, from a clinical isolate of Chryseobacterium indologenes (2006), Antimicrob. Agents Chemother., 51, 2988-2990.
[Meziane-Cherif 2008] Meziane-Cherif, D.; Lambert, T.; Dupechez, M.; Courvalin, P.; Galimand, M. Genetic and biochemical characterization of OXA-63, a new class D beta lactamase from Brachyspira pilosicoli BM4442 (2008), Antimicrob. Agents Chemother., 52, 1264-1268.
[Doi 2008] Doi, Y.; Poirel, L.; Paterson, D.L.; Nordmann, P. Characterization of a naturally occurring class D beta-lactamase from Achromobacter xylosoxidans (2008), Antimicrob. Agents Chemother., 52, 1952-1956.
[Helfand 2007] Helfand, M.S.; Taracila, M.A.; Totir, M.A.; Bonomo, R.A.; Buynak, J.D.; van den Akker, F.; Carey, P.R. Raman crystallographic studies of the intermediates formed by Ser130Gly SHV, a beta-lactamase that confers resistance to clinical inhibitors (2007), Biochemistry, 46, 8689-8699.
[Ishii 2007] Ishii, Y.; Galleni, M.; Ma, L.; Frere, J.-M.; Yamaguchi, K. Biochemical characterisation of the CTX-M-14 beta-lactamase (2007), Int. J. Antimicrob. Agents, 29, 159-164.
[Rodriguez 2007] Rodriguez, M.M.; Power, P.; Bauvois, C.; Di Conza, J.; Ayala, J.A.; Galleni, M.; Gutkind, G. Characterisation of KLUA-9, a beta-lactamase from extended-spectrum cephalosporin-susceptible Kluyvera ascorbata, and genetic organisation of blaKLUA-9 (2007), Int. J. Antimicrob. Agents, 29, 332-337.
[Nauton 2008] Nauton, L.; Kahn, R.; Garau, G.; Hernandez, J.F.; Dideberg, O. Structural insights into the design of inhibitors for the L1 metallo-beta-lactamase from Stenotrophomonas maltophilia (2008), J. Mol. Biol., 375, 257-269.
[de Castillo 2006] de Castillo, M.C.; Islas, M.I.; de Nader, O.M.; de Ruiz-Holgado, A.P. Purification and characterization of beta-lactamase from Neisseria gonorrhoeae from clinical samples (2006), Rev. Latinoam. Microbiol., 43, 70-75.
[Juan 2008] Juan, C.; Beceiro, A.; Gutiérrez, O.; Albertí, S.; Garau, M.; Pérez, J.L.; Bou, G.; Oliver, A. Characterization of the new metallo-beta-lactamase VIM-13 and its integron-borne gene from a Pseudomonas aeruginosa clinical isolate in Spain (2008), Antimicrob. Agents Chemother., 52, 3589-3596.
[Garcia-Saez 2008] Garcia-Saez, I.; Docquier, J.D.; Rossolini, G.M.; Dideberg, O. The three-dimensional structure of VIM-2, a Zn-beta-lactamase from Pseudomonas aeruginosa in its reduced and oxidised form (2008), J. Mol. Biol., 375, 604-611.
[Kim 2009] Kim, S.; Joo, S.; Yoon, S.; Kim, S.; Moon, J.; Ryu, Y.; Kim, K.K.; Kim, T.D. Purification, crystallization and preliminary crystallographic analysis of Est-Y29: a novel oligomeric beta-lactamase (2009), Acta Crystallogr. Sect. F, 65, 310-312.
[Stoczko 2008] Stoczko, M.; Frere, J.; Rossolini, G.M.; Docquier, J. Functional diversity among metallo-beta -lactamases: characterization of the CAR-1 enzyme of Erwinia carotovora (2008), Antimicrob. Agents Chemother., 52, 2473-2479.
[Samuelsen 2008b] Samuelsen, O.; Castanheira, M.; Walsh, T.R.; Spencer, J. Kinetic characterization of VIM-7, a divergent member of the VIM metallo-beta -lactamase family (2008), Antimicrob. Agents Chemother., 52, 2905-2908.
[Perilli 2008] Perilli, M.; Celenza, G.; De Santis, F.; Pellegrini, C.; Forcella, C.; Rossolini, G.M.; Stefani, S.; Amicosante, G. E240V substitution increases catalytic efficiency toward ceftazidime in a new natural TEM-type extended-spectrum beta -lactamase, TEM-149, from Enterobacter aerogenes and Serratia marcescens clinical isolates (2008), Antimicrob. Agents Chemother., 52, 915-919.
[Mammeri 2009] Mammeri, H.; Galleni, M.; Nordmann, P. Role of the Ser-287-Asn replacement in the hydrolysis spectrum extension of AmpC beta -lactamases in Escherichia coli (2009), Antimicrob. Agents Chemother., 53, 323-326.
[Bebrone 2008] Bebrone, C.; Anne, C.; Kerff, F.; Garau, G.; De Vriendt, K.; Lantin, R.; Devreese, B.; Van Beeumen, J.; Dideberg, O.; Frere, J.; Galleni, M. Mutational analysis of the zinc- and substrate-binding sites in the CphA metallo-beta -lactamase from Aeromonas hydrophila (2008), Biochem. J., 414, 151-159.
[Lejeune 2008] Lejeune, A.; Pain, R.H.; Charlier, P.; Frere, J.; Matagne, A. TEM-1 beta -lactamase folds in a nonhierarchical manner with transient non-native interactions involving the C-terminal region (2008), Biochemistry, 47, 1186-1193.
[Wang 2008] Wang, Q.; Cheng, J.; Chen, Y.; Ye, Y.; Li, J.; Zhang, X. Characterization of a novel AmpC-type plasmid-mediated beta -lactamase from an Escherichia coli strain isolated in China (2008), Curr. Microbiol., 57, 558-563.
[Sharma 2008] Sharma, N.; Hu, Z.; Crowder, M.W.; Bennett, B. Conformational changes in the metallo-beta -lactamase ImiS during the catalytic reaction: An EPR spectrokinetic study of Co(II)-spin label interactions (2008), J. Am. Chem. Soc., 130, 8215-8222.
[Perez-Llarena 2008] Perez-Llarena, F.J.; Cartelle, M.; Mallo, S.; Beceiro, A.; Perez, A.; Villanueva, R.; Romero, A.; Bonnet, R.; Bou, G. Structure-function studies of arginine at position 276 in CTX-M beta -lactamases (2008), J. Antimicrob. Chemother., 61, 792-797.
[Shimamura 2009] Shimamura, T.; Nitanai, Y.; Uchiyama, T.; Matsuzawa, H. Improvement of crystal quality by surface mutations of beta-lactamase Toho-1 (2009), Acta Crystallogr. Sect. F, 65, 379-382.
[Papp-Wallace 2010] Papp-Wallace, K.M.; Taracila, M.; Hornick, J.M.; Hujer, A.M.; Hujer, K.M.; Distler, A.M.; Endimiani, A.; Bonomo, R.A. Substrate selectivity and a novel role in inhibitor discrimination by residue 237 in the KPC-2 beta-lactamase (2010), Antimicrob. Agents Chemother., 54, 2867-2877.
[Doublet 2010] Doublet, B.; Robin, F.; Casin, I.; Fabre, L.; Le Fleche, A.; Bonnet, R.; Weill, F.X. Molecular and biochemical characterization of the natural chromosome-encoded class A beta-lactamase from Pseudomonas luteola (2010), Antimicrob. Agents Chemother., 54, 45-51.
[Baurin 2009] Baurin, S.; Vercheval, L.; Bouillenne, F.; Falzone, C.; Brans, A.; Jacquamet, L.; Ferrer, J.L.; Sauvage, E.; Dehareng, D.; Frere, J.M.; Charlier, P.; Galleni, M.; Kerff, F. Critical role of tryptophan 154 for the activity and stability of class D beta-lactamases (2009), Biochemistry, 48, 11252-11263.
[Docquier 2009] Docquier, J.D.; Calderone, V.; De Luca, F.; Benvenuti, M.; Giuliani, F.; Bellucci, L.; Tafi, A.; Nordmann, P.; Botta, M.; Rossolini, G.M.; Mangani, S. Crystal structure of the OXA-48 beta-lactamase reveals mechanistic diversity among class D carbapenemases (2009), Chem. Biol., 16, 540-547.
[Mathieu 2010] Mathieu, V.; Fastrez, J.; Soumillion, P. Engineering allosteric regulation into the hinge region of a circularly permuted TEM-1 beta-lactamase (2010), Protein Eng. Des. Sel., 23, 699-709.
[Shimada 2010] Shimada, A.; Ishikawa, H.; Nakagawa, N.; Kuramitsu, S.; Masui, R. The first crystal structure of an archaeal metallo-beta-lactamase superfamily protein; ST1585 from Sulfolobus tokodaii (2010), Proteins Struct. Funct. Bioinform., 78, 2399-2402.
[Oguri 2014] Oguri, T.; Furuyama, T.; Okuno, T.; Ishii, Y.; Tateda, K.; Bonomo, R.A.; Shimizu-Ibuka, A. Crystal structure of Mox-1, a unique plasmid-mediated class C beta-lactamase with hydrolytic activity towards moxalactam (2014), Antimicrob. Agents Chemother., 58, 3914-3920.
[Hwang 2014] Hwang, J.; Cho, K.H.; Song, H.; Yi, H.; Kim, H.S. Deletion mutations conferring substrate spectrum extension in the class A beta-lactamase (2014), Antimicrob. Agents Chemother., 58, 6265-6269.
[Borgianni 2015] Borgianni, L.; De Luca, F.; Thaller, M.C.; Chong, Y.; Rossolini, G.M.; Docquier, J.D. Biochemical characterization of the POM-1 metallo-beta-lactamase from Pseudomonas otitidis (2015), Antimicrob. Agents Chemother., 59, 1755-1758.
[Xu 2012] Xu, H.; Hazra, S.; Blanchard, J.S. NXL104 irreversibly inhibits the beta-lactamase from Mycobacterium tuberculosis (2012), Biochemistry, 51, 4551-4557.
[Aitha 2014] Aitha, M.; Marts, A.R.; Bergstrom, A.; Moeller, A.J.; Moritz, L.; Turner, L.; Nix, J.C.; Bonomo, R.A.; Page, R.C.; Tierney, D.L.; Crowder, M.W. Biochemical, mechanistic, and spectroscopic characterization of metallo-beta-lactamase VIM-2 (2014), Biochemistry, 53, 7321-7331.
[Makena 2015] Makena, A.; Brem, J.; Pfeffer, I.; Geffen, R.E.; Wilkins, S.E.; Tarhonskaya, H.; Flashman, E.; Phee, L.M.; Wareham, D.W.; Schofield, C.J. Biochemical characterization of New Delhi metallo-beta-lactamase variants reveals differences in protein stability (2015), J. Antimicrob. Chemother., 70, 463-469.
[Kusada 2017] Kusada, H.; Tamaki, H.; Kamagata, Y.; Hanada, S.; Kimura, N. A novel quorum-quenching N-acylhomoserine lactone acylase from Acidovorax sp. strain MR-S7 mediates antibiotic resistance (2017), Appl. Environ. Microbiol., 83, e00080-17 .
[Kumar 2018] Kumar, G.; Biswal, S.; Nathan, S.; Ghosh, A.S. Glutamate residues at positions 162 and 164 influence the beta-lactamase activity of SHV-14 obtained from Klebsiella pneumoniae (2018), FEMS Microbiol. Lett., 365, fnx259 .
[Kumar 2019] Kumar, G.; Issa, B.; Biswal, S.; Jain, D.; Bhattacharjee, A.; Ghosh, A.S. Glutamic acid at position 152 and serine at position 191 are the key residues required for the metallo-beta-lactamase activity of NDM-7 (2019), Int. J. Antimicrob. Agents, 55, 105824 .
[Avci 2016] Avci, F.G.; Altinisik, F.E.; Vardar Ulu, D.; Ozkirimli Olmez, E.; Sariyar Akbulut, B. An evolutionarily conserved allosteric site modulates beta-lactamase activity (2016), J. Enzyme Inhib. Med. Chem., 31, 33-40 .
[Lee 2016] Lee, D.; Das, S.; Dawson, N.L.; Dobrijevic, D.; Ward, J.; Orengo, C. Novel computational protocols for functionally classifying and characterising serine beta-lactamases (2016), PLoS Comput. Biol., 12, e1004926 .
[Bansal 2017] Bansal, A.; Kar, D.; Pandey, S.D.; Matcha, A.; Kumar, N.G.; Nathan, S.; Ghosh, A.S. A tyrosine residue along with a glutamic acid of the omega-like loop governs the beta-lactamase activity of MSMEG_4455 in Mycobacterium smegmatis (2017), Protein J., 36, 220-227 .